Possible Homo sapiens genes, matched automatically to the figure's text: BCR, ALOX5, MUC1, ATG7
Possible Mus musculus genes, matched automatically to the figure's text: Bcr, Alox5, Muc1, Atg7

Caption: A) Model of multi-agent vs. single agent therapy for CML. The BCR-ABL translocation is thought to arise in the stem cell population, giving rise to leukemic stem cells (LSC). If untreated, the progeny from the LSC expressing the constitutively active tyrosine kinase fusion protein BCR-ABL give rise to expanded cell populations which is fatal to the patient. Current clinical care uses targeted therapy against the kinase ABL, which does treat the disease. However, mutations within the ABL gene can generate a resistant population which can lead to leukemic cell survival. Using a BCR-targeted inhibitor is hypothesized to decrease the possibility of resistance, and adding a second agent can enhance cell killing. B) Left: A CML cell and a simplified disease pathway of CML (black arrows). Current treatment modalities (TKIs) can act to reverse these effects; however a potential escape from conventional therapy through the autophagy pathway is depicted with grey arrows. Right: Experimental strategies for addressing untreated, or resistant populations of CML disease states. (1) The CCmut2 targets the BCR domain with a similar effect on in vitro cells as TKIs; (2) The oncoprotein MUC-1C can be disrupted by RNA interference (RNAi) or the peptide inhibitor GO-201; (3) Autophagy blockade can be achieved by chloroquine (CQ) or by RNAi targeting Atg7; (4) The LSC enhancing factor Alox5 is inhibited by targeting 5-LO metabolism with zileuton (zil) or degrading Alox5 message using RNAi.
Paper: Disrupting BCR-ABL in Combination with Secondary Leukemia-Specific Pathways in CML Cells Leads to Enhanced Apoptosis and Decreased Proliferation. David W. Woessner, et al. Mol Pharm. ;10(1):270-277. PMC3604893, F1
Pathway figure: A) Model of multi-agent vs
